Descending Control of Itch Transmission by the Serotonergic System via 5-HT1A-Facilitated GRP-GRPR Signaling
Descending Control of Itch Transmission by the Serotonergic System via 5-HT1A-Facilitated GRP-GRPR Signaling. Zhong-Qiu Zhao, et al. Neuron. ;84(4):821-834. PMC4254557, F8

(A) Schematic showing signaling interactions between 5-HT1A and GRPR. Co-activation of 5-HT1A and GRPR amplifies Gq-coupled PLCβ-dependent signaling pathway, resulting in the release of Ca2+ from ER through SERCA pumps. ER: endoplasmic reticulum.(B) Schematic that illustrates the vicious ISC. Scratching induces skin inflammation, which in turn induces more vicious itching attacks.(C) Schematic of dual modulation of descending 5-HT signaling in pain and itch during the ISC. Scratching evokes inflammatory/mechanical pain, which results in the activation of 5-HT neurons in NRM of the brainstem. Descending release of 5-HT acts on two distinct subpopulations of neurons: one expressing 5-HT1A alone (green cells) that inhibits nociceptive processing, while the other expressing both 5-HT1A and GRPR (blue cells) that facilitates pruriceptive transmission. NRM: nucleus raphe magnus.

Automatic matches of the figure's words to Homo sapiens gene names (unchecked): GRPR, GRP, ITCH, NRM
